Text mining of the figure suggests these Homo sapiens genes: CD274, PDCD1, RPL17, AKT1, AKT2, AKT3, MTOR

Caption: Role of PD-1/PD-L1. PD-1-expressing macrophages exhibit an anti- inflammatory-like surface profile in tumor settings. PD-1 expression is negatively correlated to phagocytic ability of macrophages. PD-L1 antibody treatment promotes cell proliferation of cultured bone marrow-derived macrophages, which is related to the activation of the AKT-mTOR pathway. PD-1, programmed cell death 1; PD-L1, programmed cell death ligand 1.
Paper: Myeloid checkpoints for cancer immunotherapy. Yixin Qian, et al. Chin J Cancer Res. 2022 Oct 30;34(5):460-482. PMC9646457, F5
Pathway figure: Myeloid checkpoints for cancer immunotherapy
